Cell adhesion pathway and ECM–receptor interaction pathways are affected by RCT
New specific molecular targets for radio‐chemotherapy of rectal cancer. Kristin Snipstad, et al. Mol Oncol. 2010 Feb;4(1):52-64. PMC5527962, Figure 4

Cell adhesion pathway and ECM–receptor interaction pathways are affected by RCT. The signalling pathways for cell adhesion and ECM–receptor interaction, generated with KEGG comparing non‐radiated rectal tumour samples with radiated rectal tumour samples, is shown. Each bar (blue or red) represents a gene. Red bars indicate an increase in irradiated rectal tumour gene expression as compared to non‐irradiated rectal tumour samples. Blue bars indicate a decrease. Bar height is inversely related to p‐value; a larger bar represents a smaller p‐value up to a maximum height at p‐value less then 10−8.

Text mining of the figure suggests these Homo sapiens genes: OCLN, CD44, NPNT, CHAD, CD36, JAM2, ESAM, CDH5, CD99, CD47
